# PurR regulon

Organism: Bacillus licheniformis DSM 13
Source: RegPrecise 3
Regulator type: Transcription factor
Regulation mode: repressor
Size: 27 genes in 11 operons
Method: comparative genomics reconstruction; positions are relative to the first gene's start codon

Regulated operons:
Operon xpt-pbuX
  Site: AAATACGAACGTTC-(16)-GCAGGTTCGTCTTT at -302 (score 8)
  xpt (BLi02348): Xanthine phosphoribosyltransferase (EC 2.4.2.22)
  pbuX (BLi02347): Xanthine permease
Operon purR-yabJ
  Site: AAATCCGTATGTTA-(17)-AAATATTCGGATTT at -58 (score 9.2)
  purR (BLi00060): Transcriptional repressor of the purine biosinthesis, PurR family
  yabJ (BLi00061): Translation initiation inhibitor, yjgF family
Operon purA
  Site: AATAACGAACAAAA-(17)-TAATGTTCGGATTT at -130 (score 9.5)
  purA (BLi04341): Adenylosuccinate synthetase (EC 6.3.4.4)
Operon guaC
  Site: AAAGGCGAACATTT-(16)-AAATATTCGTTTTT at -59 (score 9.5)
  guaC (BLi01200): GMP reductase (EC 1.7.1.7)
Operon purE-purK-purB-purC-purS-purQ-purL-purF-purM-purN-purH-purD
  Site: AAACCCGAACATTA-(16)-TATCGTTCGATAAT at -319 (score 8.9)
  purE (BLi00693): Phosphoribosylaminoimidazole carboxylase catalytic subunit (EC 4.1.1.21)
  purK (BLi00694): Phosphoribosylaminoimidazole carboxylase ATPase subunit (EC 4.1.1.21)
  purB (BLi00695): Adenylosuccinate lyase (EC 4.3.2.2)
  purC (BLi00696): Phosphoribosylaminoimidazole-succinocarboxamide synthase (EC 6.3.2.6)
  purS (BLi00697): Phosphoribosylformylglycinamidine synthase, PurS subunit (EC 6.3.5.3)
  purQ (BLi00698): Phosphoribosylformylglycinamidine synthase, glutamine amidotransferase subunit (EC 6.3.5.3)
  purL (BLi00699): Phosphoribosylformylglycinamidine synthase, synthetase subunit (EC 6.3.5.3)
  purF (BLi00700): Amidophosphoribosyltransferase (EC 2.4.2.14)
  purM (BLi00701): Phosphoribosylformylglycinamidine cyclo-ligase (EC 6.3.3.1)
  purN (BLi00702): Phosphoribosylglycinamide formyltransferase (EC 2.1.2.2)
  purH (BLi00703): IMP cyclohydrolase (EC 3.5.4.10) / Phosphoribosylaminoimidazolecarboxamide formyltransferase (EC 2.1.2.3)
  purD (BLi00704): Phosphoribosylamine--glycine ligase (EC 6.3.4.13)
Operon nusB-folD
  Site: AAAAACGAATGATA-(16)-TATTATTCGGTTAT at -152 (score 9.5)
  nusB (BLi02603): Transcription termination factor
  folD (BLi02602): Methylenetetrahydrofolate dehydrogenase (NADP+) (EC 1.5.1.5) / Methenyltetrahydrofolate cyclohydrolase (EC 3.5.4.9)
Operon pbuO
  Site: GATAACGAATAATA-(17)-TAATGTTCGTTATT at -55 (score 9.1)
  pbuO (BLi03152): Xanthine/uracil/thiamine/ascorbate permease family protein
Operon glyA
  Site: TATATCGAACTATA-(17)-TAATATTCGGTTTT at -158 (score 8.7)
  glyA (BLi03935): Serine hydroxymethyltransferase (EC 2.1.2.1)
Operon pbuG
  Site: AACAACGAACGAAG-(16)-GAATGTTCGTTTTT at -317 (score 8.5)
  pbuG (BLi00688): Hypoxanthine/guanine permease PbuG
Operon gcvT-gcvPA-gcvPB
  Site: AAACACGAACGTTC-(16)-AATTGTTAATGGTT at -501 (score 7.3)
  gcvT (BLi02631): Aminomethyltransferase (glycine cleavage system T protein) (EC 2.1.2.10)
  gcvPA (BLi02630): Glycine dehydrogenase [decarboxylating] (glycine cleavage system P1 protein) (EC 1.4.4.2)
  gcvPB (BLi02629): Glycine dehydrogenase [decarboxylating] (glycine cleavage system P2 protein) (EC 1.4.4.2)
Operon steT
  Site: AAAAACTAACAATA-(17)-TAAAGTTCGGTTAT at -200 (score 8.5)
  steT (BLi01387): Serine/threonine exchanger SteT

Biological process: Purine metabolism
Effector: 5-phosphoribosyl 1-pyrophosphate
Regulator family: PurR
Regulator locus tag: BLi00060
Regulog: PurR - Bacillales
